Organism: Homo sapiens
Source: UniProt family, family

Members (7):
1. STAT1, STAT2, STAT3, STAT4, STAT5A, STAT5B, STAT6

Category: Transcription factor STAT